Olfr1199 (MGI:MGI:3031033)
GO-CAM causal activity model. Organism: Mus musculus.

Annotated activities:
- Or4c104 acts causally upstream of or within G protein-coupled receptor signaling pathway [PMID 14611657]
- Or4c104 acts causally upstream of or within sensory perception of smell [PMID 14611657]
- Or4c104 has olfactory receptor activity [PMID 14611657]
Other statements:
- Or4c104 (located in membrane) [PMID 14611657]